Ubiquinone metabolism

Organism: Babesia bovis T2Bo
Source: Library of Apicomplexan Metabolic Pathways (LAMP)

Ubiquinone, also known as coenzyme Q is an integral component of electron transport chain. In electron transport chain of inner mitochondrial membrane, ubiquinone acts as an electron carrier transferring electrons from NADH dehydrogenase (complex I), malate:quinone oxidoreductase and succinate dehydrogenase (complex II) to cytochrome bc1 complex (complex III). Ubiquinone is synthesised from chorimsate, which is salvaged from host as shikimate pathway is absent. The other important co-substrates involved in this pathway are glutamine, isoprenoids (terpenoid metabolism) and S-adenosyl methionine (methionine metabolism). This pathway is identical in Toxoplasma, Plasmodia, Cryptosporidia and Piroplasma species and two enzymes, oxo-acid lyase and 3-octaprenyl-4-hydroxybenzoate carboxy-lyase are missing in the genomes of all apicomplexan species.

Sources and fates of metabolites:
- substrate Chorismate, from Host
- product Pyruvate, used in Pyruvate metabolism
- substrate Glutamine, from Host
- product Glutamate, used in Glutamate metabolism
- substrate All-trans-Geranyl-Geranyl-PP, from Terpenoid metabolism
- substrate S-adenosylmethionine, from Methionine metabolism
- product S-adenosylhomocysteine, used in Methionine metabolism

Enzymes:
- FAD-dependent monooxygenase (Ubiquinone biosynthesis monooxygenase); EC Number: 1.14.13.-; Gene id: BBOV_I000310
- UbiB Hydroxylase (2-octaprenylphenol hydroxylase); EC Number: 1.14.13.-; Gene id: BBOV_III006120
- Ubiquinone/menaquinone biosynthesis methyltransferase; EC Number: 2.1.1.-; Gene id: BBOV_III009020
- Ubiquinone/menaquinone biosynthesis methyltransferase; EC Number: 2.1.1.-; Gene id: BBOV_IV002400
- 3-demethylubiquinone-9 3-O-methyltransferase; EC Number: 2.1.1.64; Gene id: BBOV_II007370
- 3-demethylubiquinone-9 3-O-methyltransferase; EC Number: 2.1.1.64; Gene id: BBOV_II007440
- p-hydroxybenzoate-polyprenyltransferase; EC Number: 2.5.1.-; Gene id: BBOV_III000400
- 3-octaprenyl-4-hydroxybenzoate carboxy-lyase; EC Number: 4.1.1.-; Gene id: Missing in annotation
- Oxo-acid lyase; EC Number: 4.3.1.-; Gene id: Missing in annotation
- ABC1 protein required for ubiquinone biosynthesis; EC Number: none; Gene id: BBOV_IV000470
